Organism: Bacillus subtilis 168
Source: SubtiWiki functional category

Genes and their functions:
- acpK (BSU_17130): polyketide biosynthesis
   product: acyl carrier protein
- albA (BSU_37370): antilisterial bacteriocin (subtilosin) production
   product: radical S-adenosylmethionine enzyme
   reaction: catalyzes thioether bond formation in subtilosin A [PMID 22366720]
   cofactors: contains two Fe-S clusters [PMID 22366720]
- albB (BSU_37380): antilisterial bacteriocin (subtilosin) production
   localization: cell membrane (according to UniProt)
- albC (BSU_37390): export of antilisterial bacteriocin (subtilosin)
   product: ABC transporter (ATP-binding protein)
   localization: membrane associated (via albD) [PMID 10092453]
- albD (BSU_37400): export of antilisterial bacteriocin (subtilosin)
   product: ABC transporter (membrane protein)
   localization: cell membrane (according to UniProt)
- albE (BSU_37410): antilisterial bacteriocin (subtilosin) production
   product: processing protease
- albF (BSU_37420): antilisterial bacteriocin (subtilosin) production
- albG (BSU_37430): antilisterial bacteriocin (subtilosin) production
   localization: cell membrane (according to UniProt)
- bacA (BSU_37740): biosynthesis of the antibiotic bacilysin
   product: anticapsin biosynthesis protein, prephenate decarboxylase
   reaction: decarboxylation of prephenate [PMID 19776011]; H+ + prephenate => 3-[(4R)-4-hydroxycyclohexa-1,5-dien-1-yl]-2-oxopropanoate + CO2 (according to UniProt)
- bacB (BSU_37730): biosynthesis of the antibiotic bacilysin
   product: oxidase
   reaction: synthesis of 2-oxo-3-(4-oxocyclohexa-2,5-dienyl)propanoic acid, a precursor to L-anticapsin [PMID 19776011]; 3-[(4R)-4-hydroxycyclohexa-1,5-dien-1-yl]-2-oxopropanoate => 3-[(1E,4R)-4-hydroxycyclohex-2-en-1-ylidene]pyruvate (according to UniProt)
- bacC (BSU_37720): biosynthesis of the antibiotic bacilysin
   product: dihydroanticapsin 7-dehydrogenase
   reaction: oxidation of the C(7)-hydroxyl, penultimate step in bacilysin biosynthesis [PMID 23317005]; L-dihydroanticapsin + NAD+ => H+ + L-anticapsin + NADH (according to UniProt)
   cofactors: NAD+ [PMID 28158843]
- bacD (BSU_37710): biosynthesis of the antibiotic bacilysin
   product: alanine-anticapsin ligase
   EC: 6.3.2.28
   reaction: ligation of anticapsin to L-Ala to form bacilysin, ultimate step in bacilysin biosynthesis [PMID 23317005]; ATP + L-alanine + L-anticapsin => ADP + bacilysin + H+ + phosphate (according to UniProt)
- bacE (BSU_37700): self-protection to bacilysin
   product: efflux protein for bacilysin excretion
   localization: cell membrane (according to Swiss-Prot)
- bacF (BSU_37690): biosynthesis of the antibiotic bacilysin
   product: pyridoxal 5-phosphate-dependent stereospecific aminotransferase
   EC: 2.6.1.1
   reaction: YwfG catalyzes transamination of tetrahydro-4-hydroxyphenylpyruvate (with L-Phe as amino donor), to form tetrahydrotyrosine [PMID 20052993]
   cofactors: PLP
   localization: cytoplasm (according to Swiss-Prot)
- bacG (BSU_37680): biosynthesis of the antibiotic bacilysin
   product: short chain reductase
   reaction: BacG catalyzes the conjugate addition of hydride at the C4 olefinic terminus using NADH to yield the cyclohexenol- containing tetrahydro-4-hydroxyphenylpyruvate [PMID 20052993]; stereoselective reduction of dihydro-hydroxyphenylpyruvate (H2HPP) to tetrahydro-hydroxyphenylpyruvate (H4HPP), NADPH-dependent reductase that facilitates the conjugate addition of a hydride at the C(4) olefin terminus of H2HPP [PMID 23519407]
   cofactors: NADPH [PMID 23519407]
- bpsA (BSU_22050): polyketide synthesis
   product: type III polyketide synthase
   EC: 2.3.1.74
   reaction: synthesis of triketide pyrones from long-chain fatty acyl CoA thioesters as starter substrates and malonyl-CoA as an extender substrate [PMID 19465653]; 4-coumaroyl-CoA + 2 H+ + 3 malonyl-CoA => 2',4,4',6'-tetrahydroxychalcone + 3 CO2 + 4 CoA (according to UniProt)
- bpsB (BSU_22040): polyketide synthesis
   product: methyltransferase
   reaction: conversion of triketide pyrones to alkylpyrone methyl ethers [PMID 19465653]
- epeA (BSU_40150): control of liaR-liaS activity
   product: ABC transporter, ATP-binding protein
   localization: membrane associated (via epeB) [PMID 10092453]
- epeB (BSU_40140): control of liaR-liaS activity
   product: ABC transporter, permease
   localization: cell membrane [PMID 10092453]
- epeE (BSU_40170): control of liaR-liaS activity
   product: radical SAM epimerase
   reaction: epimerization of Val-36 and Ile-44 of epeX to the D-form [PMID 28644475]
   cofactors: two 4Fe-4S clusters [PMID 28644475]; SAM [PMID 28644475]
- epeP (BSU_40160): control of liaR-liaS activity
   product: membrane protease
   reaction: processing of modified epeX, results in mature peptide (residues 33-49) [PMID 28644475]
   localization: cell membrane [PMID 10092453]
- epeX (BSU_40180): conpetition with other bacteria, control of liaR-liaS activity
   product: secreted antimicrobial peptide
   modification: modified (epimerization of Val-36 and Ile-44 to the D-forms) by the radical SAM epimerase epeE [PMID 28644475, 23106164]; processing to the mature modified peptide (epipeptide) by the membrane protease epeP [PMID 28644475]
   localization: extracellular (processing requires epeP, transport by epeA-epeB) [PMID 23106164]
- nos (BSU_07630): production of nitric oxide
   product: nitric-oxide synthase
   reaction: NADPH-dependent oxidation of l-arginine into l-citrulline [PMID 25826316]; 2 L-arginine + 4 O2 + 3 reduced [flavodoxin] => 5 H+ + 4 H2O + 2 L-citrulline + 2 nitric oxide + 3 oxidized [flavodoxin] (according to UniProt)
   cofactors: heme b [PMID 20006999]; NADPH [PMID 25826316]; FMN or FAD [PMID 21635694]
- ntdA (BSU_10550): synthesis of the antibiotic kanosamine
   product: pyridoxal phosphate-dependent
   reaction: 3-oxo-d-glucose-6-phosphate + glutamate => kanosamine-6-phosphate [PMID 23586652]
   cofactors: pyridoxalphosphate [PMID 23586652]
- ntdB (BSU_10540): synthesis of the antibiotic kanosamine
   product: kanosamine-6-phosphate phosphatase
   reaction: kanosamine-6-phosphate => kanosamine [PMID 23586652]
- ntdC (BSU_10530): synthesis of the antibiotic kanosamine
   product: NAD-dependent glucose-6-phosphate dehydrogenase
   reaction: glucose-6-phosphate + NAD - 3-oxo-d-glucose-6-phosphate + NADH(2) [PMID 23586652]
   cofactors: NAD+ [PMID 23586652]
- ntdR (BSU_10560): regulation of the ntdA-ntdB-ntdC-glcP operon
   product: transcriptional regulator (LacI family)
   reaction: transcription activation of the ntdA-ntdB-ntdC-glcP operon [PMID 17056753]
   effectors: 3,3'-neotrehalosadiamine and kanosamine act as inducers [PMID 33619155, 14612444]
- pksB (BSU_17090): polyketide synthesis
- pksC (BSU_17100): polyketide (bacillaene) synthesis
   product: bacillaene synthase trans-acting acyltransferase
   reaction: holo-[ACP] + malonyl-CoA => CoA + malonyl-[ACP] (according to UniProt)
- pksD (BSU_17110): polyketide synthesis
- pksE (BSU_17120): polyketide synthesis
   reaction: holo-[ACP] + malonyl-CoA => CoA + malonyl-[ACP] (according to UniProt)
- pksF (BSU_17140): polyketide synthesis
   reaction: H+ + malonyl-[ACP] => acetyl-[ACP] + CO2 (according to UniProt)
- pksG (BSU_17150): polyketide synthesis
   product: hydroxymethylglutaryl CoA synthase
   reaction: 3-oxobutanoyl-[ACP] + acetyl-[ACP] + H2O => (3S)-hydroxy-3-methylglutaryl-[ACP] + H+ + holo-[ACP] (according to UniProt)
- pksH (BSU_17160): polyketide synthesis
- pksI (BSU_17170): polyketide synthesis
- pksJ (BSU_17180): polyketide synthesis
   product: polyketide synthase
- pksL (BSU_17190): polyketide synthesis
   product: polyketide synthase of type I
- pksM (BSU_17200): polyketide synthesis
   product: polyketide synthase
- pksN (BSU_17210): polyketide synthesis
   product: polyketide synthase of type I
- pksR (BSU_17220): polyketide synthesis
   product: polyketide synthase
- pksS (BSU_17230): polyketide synthesis
   product: hydroxylase of the polyketide produced by the pks cluster
   reaction: hydroxylation of dihydrobacillaene [PMID 17482575]
- ppsA (BSU_18340): production of the antibacterial compound plipastatin
   product: plipastatin synthetase
- ppsB (BSU_18330): production of the antibacterial compound plipastatin
   product: plipastatin synthetase
- ppsC (BSU_18320): production of the antibacterial compound plipastatin
   product: plipastatin synthetase
- ppsD (BSU_18310): production of the antibacterial compound plipastatin
   product: plipastatin synthetase
- ppsE (BSU_18300): production of the antibacterial compound plipastatin
   product: plipastatin synthetase
   localization: cytoplasm (according to UniProt)
- sboA (BSU_37350): antimicrobial peptide
   product: subtilosin A
   localization: secreted (according to Swiss-Prot)
- sboX (BSU_37360): unknown
   product: bacteriocin-like product
- sfp/1 (BSU_03569): phosphopantetheinylates a serine residue in each of the seven peptidyl carrier protein domains of the first three subunits of surfactin synthetase (SrfAA-SrfAB-SrfAC) and AcpK
   product: 4-phosphopantetheinyl transferase
   reaction: CoA + apo-[peptidyl-carrier protein] = adenosine 3',5'-bisphosphate + holo-[peptidyl-carrier protein] (according to Swiss-Prot)
- sfp/2 (BSU_03570): phosphopantetheinylates a serine residue in each of the seven peptidyl carrier protein domains of the first three subunits of surfactin synthetase (SrfAA-SrfAB-SrfAC) and AcpK
   product: 4-phosphopantetheinyl transferase
   reaction: CoA + apo-[peptidyl-carrier protein] = adenosine 3',5'-bisphosphate + holo-[peptidyl-carrier protein] (according to Swiss-Prot)
- srfAA (BSU_03480): antibiotic synthesis, biocontrol of fungal growth
   product: surfactin synthetase / competence
   modification: phosphorylation on Ser-1006 [PMID 17218307]
   localization: membrane [PMID 18763711]
- srfAB (BSU_03490): antibiotic synthesis
   product: surfactin synthetase / competence
   modification: phosphorylation on Ser-999 AND Ser-2045 [PMID 17218307]; phosphorylated on Arg-1378 [PMID 22517742]
   localization: membrane [PMID 18763711]
- srfAC (BSU_03510): antibiotic synthesis
   product: surfactin synthetase / competence
   modification: phosphorylation on Ser-1003 [PMID 17218307]
   localization: cell membrane [PMID 18763711]
- srfAD (BSU_03520): antibiotic synthesis
   product: surfactin synthetase / competence
   localization: cytoplasm (according to Swiss-Prot)
- sunA (BSU_21480): exported antimicrobial peptide
   product: sublancin 168 antimicrobial precursor peptide
   modification: contains a glucose attached to a cysteine residue, glycosylation is essential for its antimicrobial activity [PMID 21196935]
   localization: secreted [PMID 21196935]
- sunS (BSU_21450): biosynthesis of the antimicrobial peptide sublancin
   product: sublancin S-glycosyltransferase
   reaction: selectively modifies Cys22 in a 56-amino acid peptide substrate sunA and can accept a variety of NDP-sugars [PMID 21196935]
- sunT (BSU_21470): sublancin export and processing
   product: sublancin 168 lantibiotic ABC transporter
   localization: membrane [PMID 10092453]

Category: Biosynthesis of antibacterial compounds

Parent categories: Metabolism > Additional metabolic pathways > Miscellaneous metabolic pathways
